Organism: Homo sapiens
Source: CollecTRI2
Regulator class: candidate transcription cofactor
Content: signed links from curated resources and from text mining of abstracts (ExTRI2); counts in brackets are statements of an increase or a decrease

Activated targets (13):
- BUB1 (BUB1 mitotic checkpoint serine/threonine kinase): ExTRI2; PMID 16601978
- BUB1B (BUB1 mitotic checkpoint serine/threonine kinase B): ExTRI2; PMID 16601978
- CCNB1 (cyclin B1): ExTRI2 (2 up, 0 down); PMID 34857915, 23791740
- CCND1 (cyclin D1): ExTRI2; PMID 36915885, 35634845
- CCNE1 (cyclin E1): ExTRI2; PMID 34857915
- CDK1 (cyclin dependent kinase 1): ExTRI2; PMID 23791740, 35634845
- CDK4 (cyclin dependent kinase 4): ExTRI2; PMID 36915885
- CDK6 (cyclin dependent kinase 6): ExTRI2; PMID 36915885
- CHEK1 (checkpoint kinase 1): ExTRI2; PMID 32210727
- GREM1 (gremlin 1, DAN family BMP antagonist): ExTRI2; PMID 16601978
- MAD2L1 (mitotic arrest deficient 2 like 1): ExTRI2; PMID 16601978
- MXD1 (MAX dimerization protein 1): ExTRI2; PMID 16601978
- NEK2 (NIMA related kinase 2): ExTRI2; PMID 34857915

Repressed targets (8):
- BCL2 (BCL2 apoptosis regulator): ExTRI2; PMID 35634845
- ATF4 (activating transcription factor 4): ExTRI2 (0 up, 3 down); PMID 15677469
- CDK2 (cyclin dependent kinase 2): ExTRI2; PMID 35634845
- TNF (tumor necrosis factor): ExTRI2 (0 up, 5 down); PMID 35527655
- IL6 (interleukin 6): ExTRI2 (0 up, 5 down); PMID 35527655
- BAX (BCL2 associated X, apoptosis regulator): ExTRI2; PMID 35634845
- CCL2 (C-C motif chemokine ligand 2): ExTRI2 (0 up, 5 down); PMID 35527655
- TP53 (tumor protein p53): ExTRI2; PMID 35634845

Targets with no sign in the literature, given a positive sign by the database's default rules (9):
- APC (APC regulator of Wnt signaling pathway): ExTRI2; PMID 36513638
- CASP9 (caspase 9): ExTRI2; PMID 35634845
- CDKN1A (cyclin dependent kinase inhibitor 1A): ExTRI2; PMID 35634845
- DNM1L (dynamin 1L): ExTRI2; PMID 36513638
- MCM7 (minichromosome maintenance complex component 7): ExTRI2; PMID 26059417
- POLD1 (DNA polymerase delta 1, catalytic subunit): ExTRI2; PMID 35865168
- PRKDC (protein kinase, DNA-activated, catalytic subunit): ExTRI2; PMID 20978035
- PTHLH (parathyroid hormone like hormone): ExTRI2; PMID 31632198
- RB1 (RB transcriptional corepressor 1): ExTRI2; PMID 14555653

Regulator: CENPF (centromere protein F)
